Curated chemical-gene interactions, Comparative Toxicogenomics Database
Organism: Homo sapiens

Interactions in context:
- BCHE protein polymorphism results in increased susceptibility to the compound (PMID 27551784)

Compound: Neuromuscular Agents (MeSH D009465)
